Organism: Homo sapiens
Source: DIANA-TarBase

Experimentally supported targets (267):
NRIP1, ABL2, SASH1, GNL3, RASA1, SECISBP2L, ZDHHC6, ATP9A, PCMTD1, SLC16A6, HMGA1, MYOF, NHSL1, MYO1C, LARP1, CCPG1, CFTR, SLC25A25, ARIH1, ARCN1, PLAT, TRIM44, NAP1L4, CHCHD1, CNOT6,
PRRX1, VGLL4, ACTG1, NRP1, SNW1, ACVR1, CAV1, NOB1, FN3KRP, ZRANB1, BBC3, AAK1, NOL11, CRNKL1, EWSR1, PRKCA, ZFAND3, RABGEF1, FAM20C, NUFIP2, BHLHE41, CKAP2L, TCTN1, ARHGAP29, AARS1,
NOSTRIN, TPP2, CUL5, VEZF1, SP100, ERBB3, BCAT1, CKAP5, SIN3A, TLR6, NCOA2, GATAD1, STK3, G3BP1, DDR2, FDFT1, CORO1C, NF2, CLTC, PDE3A, JMJD1C, IL24, LARS1, CD59, MKI67,
KCTD3, GPRASP1, ST3GAL1, GLUL, ABHD17C, IBTK, RAD50, FST, RBM6, ZBED4, UGCG, REV1, KRT80, PARD3, HECTD1, KDM3A, ZMYM4, HSPA4, RNF24, RING1, TBC1D22B, NAA30, GDA, KRT7, ZNF644,
UBE2L6, IRS2, KCNB2, ZNF267, ABCE1, CCN2, PCSK5, WDR33, RPL24, ARHGEF28, GRN, SRGAP1, BAZ2A, ANKRD12, GLUD1, BLOC1S5-TXNDC5, RBBP7, PLXNB2, USP37, THBS1, SVEP1, COL1A2, ATM, IPO7, SLC7A6,
HSP90AB1, ZNF43, LDLR, EEF1A2, PAN2, STAU1, QKI, MTR, TMEM123, DSP, SIPA1L1, FSD1L, ELK4, SREBF1, ALDH18A1, TACC1, LRRC59, AHNAK, PRKACB, HUWE1, SLC71A2, CRYZ, CDCP1, PISD, UBE4A,
RCAN1, PANK3, ZC3H11A, LDAH, CLDN12, RTL8A, ZBTB33, C22orf46P, SPTY2D1, SWAP70, TMEM170A, TENT5C, TMOD2, SLC30A7, FARP1, NR1D2, CAPN2, NFIL3, DYNC1H1, NCAPD3, ZNF180, SLC6A8, STOM, MAPK4, EPHX1,
TIPRL, SCARB2, CITED2, SH3KBP1, MAP4K4, MIB1, NAP1L1, LILRB1, ACP6, DHX9, FBN1, PEDS1-UBE2V1, RGS4, ATRN, OTULIN, TMEM50A, THUMPD1, IREB2, GMPS, GPSM2, PRPF8, ITSN1, ZNF37A, PAFAH1B1, HECW2,
CELF1, KTN1, AP2B1, FOXK1, ANPEP, CTDSPL2, TULP4, BAG5, PRMT2IP, RAB14, FUBP1, IFI30, ZSWIM4, CCT5, AKAP12, FSCN1, BRPF3, DLC1, CEP63, PAK1, KDM5A, ASPH, EIF4G3, TNFAIP3, MCM5,
SESN3, ACTB, EXOC4, AKIRIN1, SLC40A1, EEF2, ERRFI1, TRIO, PRPF40A, RNF169, CEP104, GK5, NPTN, HMG20A, NHLRC3, LTA4H, ABCA1, HIPK2, NDUFS1, NUP107, TNRC6A, ARF6, CCNG1, SERPINB9, KLC1,
RORA, GANC, SLC27A1, PLEC, BIRC3, SH2B3, KDM5B, SON, PURB, ZSWIM6, MYO6, ZCCHC14, BTG2, YOD1, GLUD2, BDP1, DIAPH1

microRNA: hsa-miR-145-5p
